Relations of Homo sapiens H4C9 in PhosphoSitePlus, through Pathway Commons

H4C9 has its phosphorylation controlled by PAK2 [PMID 16674116, 16807684, 17494752, 18212344, 18669648, 19690332 and 35 more]; TNK2 [PMID 17360941, 18083107, 19764811, 20068231, 20164059, 20833797 and 16 more]; TRPM6 [PMID 17644761, 28784805, 30270107].